MNXR121409: reaction in the MetaNetX namespace

Reaction: 4-hydroxytetracenomycin A2 + O2 = tetracenomycin A2 epoxyquinone + H2O
Mass and charge balanced.
Compounds:
- 4-hydroxytetracenomycin A2 (MNXM164304; metacycM:CPD-19398), C23H18O9, charge 0, SMILES COC(=O)C1=C(C)C2=C(C=C1OC)C=C1C(=O)C3=C(O)C(OC)=CC(O)=C3C(=O)C1=C2O
- O2 (MNXM735438; chebi:15379), O2, charge 0, SMILES O=O
- tetracenomycin A2 epoxyquinone (MNXM165170; metacycM:CPD-19399), C23H16O10, charge 0, SMILES COC(=O)C1=C(C)C2=C(C=C1OC)C=C1C(=O)C34OC3(C(=O)C=C(OC)C4=O)C(=O)C1=C2O
- H2O (WATER; mnx:WATER), H2O, charge 0, SMILES [H]O[H]

The same reaction in each source database:
- MetaCyc RXN-18105: 4-hydroxytetracenomycin A2 + dioxygen => tetracenomycin A2 epoxyquinone + H2O
- ModelSEED rxn43623: O2 + 4-hydroxytetracenomycin A2 = H2O + tetracenomycin A2 epoxyquinone
